EC 1.3.3.5: bilirubin oxidase (BRENDA) (part 1 of 5)
Reaction: 2 bilirubin +
Synonyms: bilirubin oxidase, bilirubin oxidase M-1, bilirubin:oxygen oxidoreductase, blue Cu enzyme, BOD, BOX, BPUM_0542, copper oxidase, CotA, MCO, multicopper oxidase, MvBO, MvBOD, oxidase, bilirubin
KEGG pathways: Biosynthesis of secondary metabolites; Porphyrin metabolism

Protein in Albifimbria verrucaria: studied in [Murao 1982, Tanaka 1982, Gotoh 1989, Sung 1986, Murao 1981, Tanaka 1983, Skrika-Alexopoulos 1993a, Skrika-Alexopoulos 1993b, Koikeda 1993, Male 1994, Samejima 1994, Xu 1996, Nakai 1998, Chen 1998, Zhou 1999, Shimizu 1999, Yoshioka 2000, Itoh 2000, Kim 2004, Sakurai 2003, Zoppellaro 2004, Shimizu 2003, Kataoka 2005a, Kataoka 2005b, Otsuka 2007]; studied in [Ikeda 2008, Dronov 2008, Kataoka 2008, Ivnitski 2008, Sakurai 2007, Dronov 2007, Weigel 2007, Kamitaka 2007, Lim 2007, Katano 2008, Katano 2009, Ikeda 2009, Liu 2009, Dos Santos 2010, Han 2012, Kataoka 2020, Tsujimura 2019, Tang 2020, Takimoto 2018, Akter 2018, Rawal 2021, Gross 2017, BRENDA reference 765172, Tokiwa 2018, Hasan 2018]; Q12737 [Christenson 2006, Mizutani 2010, Iwaki 2010, Mano 2012, Khlupova 2015, Santoro 2016, Filip 2014, Filip 2017, Navaee 2015, Tasca 2015, Yamamoto 2013, Koval 2019]
Reaction and mechanism in Albifimbria verrucaria: 2 bilirubin + O2 = 2 biliverdin + 2 H2O (analyis of the oxygen reduction reaction mechanism, detailed overview. Bilirubin oxidase (BOD) is the best catalyst for converting oxygen directly to water because of the very low overpotential necessary to catalyze the reaction) [Tasca 2015]
Natural substrates and products in Albifimbria verrucaria: 2 bilirubin + O2 -> 2 biliverdin + 2 H2O [Mizutani 2010, Ikeda 2009, Mano 2012, Han 2012, Tasca 2015, Kataoka 2020]; in addition to traditional laccase substrates like 2, 2'-azino-bis (3-ethylbenzthiazoline-6-sulfonate), syringaldazine, or 2,6-dimethoxyphenol, the enzyme catalyzes also the oxidation of conjugated and/or unconjugated bilirubin [Mano 2012]; extracellular bilirubin oxidase decolorizes indigo carmine, biosorption and biodegradation of the dye is achved with more than 98% decolorization efficiency after 7 days at 26°C. Additionally, the crude bilirubin oxidase can efficiently decolorize indigo carmine at 30°C to 50°C and pH 5.5-9.5 with dye concentrations of 50-200 mg/ml, overview [Han 2012]; 2 bilirubin + O2 -> 2 biliverdin + H2O [Tsujimura 2019, Tang 2020, Takimoto 2018, Akter 2018, Rawal 2021, Gross 2017, BRENDA reference 765172, Tokiwa 2018, Hasan 2018, Koval 2019]
Substrates and products in Albifimbria verrucaria: bilirubin + O2 -> biliverdin + H2O [Murao 1982, Tanaka 1982, Murao 1981, Tanaka 1983, Skrika-Alexopoulos 1993a, Sakurai 2003, Shimizu 2003, Kataoka 2005a, Kataoka 2005b, Otsuka 2007, Ikeda 2008, Kataoka 2008, Ivnitski 2008, Sakurai 2007, Dronov 2007, Weigel 2007, Kamitaka 2007]; biliverdin + O2 -> ? [Murao 1982]; biliverdin + O2 -> ? (50% of activity with bilirubin) [Tanaka 1982]; catechol + O2 -> ? (67% of activity with bilirubin) [Tanaka 1982]; chlorophyllin + O2 -> ? (50% of activity with bilirubin) [Tanaka 1982]; hemin + O2 -> ? (10% of activity with bilirubin) [Tanaka 1982]; hydroquinone + O2 -> ? (20% of activity with bilirubin) [Tanaka 1982]; N,N-dimethyl-p-phenylenediamine + O2 -> ? (23% of activity with bilirubin) [Tanaka 1982]; p-phenylenediamine + O2 -> ? (15% of activity with bilirubin) [Tanaka 1982]; pyrogallol + O2 -> ? (10% of activity with bilirubin) [Tanaka 1982]; bilirubin + O2 -> biliverdin + H2O (enzyme also exhibits laccase activity) [Gotoh 1989]; bilirubin + O2 -> biliverdin + H2O (product: no formation of H2O2) [Sung 1986]; ascorbic acid + O2 -> ? (very low activity) [Tanaka 1983]; N,N-dimethyl-p-phenylenediamine + O2 -> ? [Tanaka 1983, Kataoka 2005a]; 1,1'-dimethylferrocene + O2 -> 1,1'-dimethylferricenium + H2O (1,1'-dimethylferrocene soluble as an inclusion complex with 2-hydroxypropyl-beta-cyclodextrin) [Male 1994]; ferrocene + O2 -> ferricinium + H2O (low activity) [Male 1994]; 2,2'-azino-bis(3-ethylbenzothiazoline-6-sulfonic acid) + O2 -> ? [Xu 1996, Otsuka 2007, Kataoka 2008, Koval 2019]; syringaldazine + O2 -> ? [Xu 1996]; bilirubin ditaurine + O2 -> ? [Zhou 1999]; (4E,15Z)-cyclobilirubin IX alpha + O2 -> ? (phosphate buffer, pH 3.5-7.4) [Itoh 2000]; (4Z,15E)-bilirubin IX alpha + O2 -> ? (no activity above pH 4.5 in phosphate buffer) [Itoh 2000]; (4Z,15Z)-bilirubin IX alpha + O2 -> ? (no activity above pH 5.5 in phosphate buffer, no acticvity in citrate-lactate buffer, pH 3.7) [Itoh 2000]; 1,3-dihydroxynaphthalene + O2 -> ? [Kataoka 2005a]; 1,5-dihydroxynaphthalene + O2 -> ? [Kataoka 2005a]; 2,2'-azino-bis-(3-ethylbenzthiazoline-6-sulfonate) + O2 -> ? [Kataoka 2005a]; ditaurobilirubin + O2 -> ? [Kataoka 2005a]; o-aminophenol + O2 -> ? [Kataoka 2005a, Otsuka 2007]; p-phenylenediamine + O2 -> ? [Kataoka 2005a, Otsuka 2007, Kataoka 2008]; ferrocyanide + O2 -> ? [Kataoka 2005b]; bilirubin + O2 <=> biliverdin + H2O [Christenson 2006]; Fe(CN)64- + O2 -> Fe(CN)63- + H2O [Ikeda 2008]; cytochrome c and bilirubin oxidase are coimmobilized in a polyelectrolyte multilayer on gold electrodes and although these two proteins are not natural reaction partners, the protein architecture facilitates an electron transfer from the electrode through multiple protein layers to molecular oxygen [Dronov 2008]
Substrates and products in Albifimbria verrucaria: hexacyanoferrate(II) + O2 -> hexacyanoferrate(III) + H2O [Kataoka 2008]; octacyanotungstate(IV) + O2 -> octacyanotungstate(V) + H2O [Kataoka 2008]; cytochrome c + O2 -> ? (BOD efficiently accepts cytochrome c as an electron donor in both cases when cytochrome c is in solution or electrostatically adsorbed) [Dronov 2007]; K4[Fe(CN)6] + O2 -> K3[Fe(CN)6] + H2O [Kamitaka 2007]; 2,2'-azino-bis(3-ethylbenzothiazoline-6-sulfonic acid) + O2 -> ? + H2O (BOD encapsulated in ananostructured sol-gel/carbon nanotube composite electrode effectively catalyzes the reduction of molecular oxygen into water through direct electron transfer) [Lim 2007]; [Fe(CN)6]4- + H+ + O2 -> [Fe(CN)6]3- + H2O [Katano 2008, Katano 2009]; activity measurement with Fe(CN)6 4- [Ikeda 2009]; direct proton uptake of Glu463 plays a key role in the proton donation to the activated oxygen species in the catalytic cycle, redox-induced protonation state changes of Glu463, electrochemistry-induced ATR-FTIR spectroscopy, overview [Iwaki 2010]; decolorization and biodegradation of remazol brilliant blue R, an anthraquinone dye, by bilirubin oxidase [Liu 2009]; 2,2'-azino-bis(3-ethylbenzothiazoline-6-sulfonic acid) + O2 -> ? (i.e. ABTS) [Dos Santos 2010]; the enzyme is also active with the laccase substrate 2, 2'-azino-bis (3-ethylbenzthiazoline-6-sulfonate) [Han 2012]; 2,2'-azino-bis(3-ethylbenzothiazoline-6-sulfonic acid) + O2 -> ? + H2O [Khlupova 2015]; ferricyanide + O2 -> ? + H2O [Khlupova 2015]; oxidative polymerization of dihydroquercetin from Larix sibirica using bilirubin oxidase as a biocatalyst. DHQ oligomers (oligoDHQ) with molecular mass of 2800 and polydispersity of 8.6 are obtained by enzymatic reaction under optimal conditions. The oligomers appear to be soluble in dimethylsulfoxide, dimethylformamide, and methanol. UVvisible spectra of oligoDHQ in dimethylsulfoxide indicate the presence of highly conjugated bonds. Irregular structure of a polymer formed via the enzymatic oxidation of DHQ followed by nonselective radical polymerization. As compared with the monomer, oligoDHQ demonstrates higher thermal stability and high antioxidant activity [Khlupova 2015]; the enzyme needs to be fully reduced before it gets activated for catalysis [Tasca 2015]; the oxygen reduction reaction activity of the enzyme with direct electron transfer reactions is higher than that with mediated electron transfer reactions [Takimoto 2018]; 2,2'-azino-bis(3-ethylbenzothiazoline-6-sulfonic acid) + O2 -> ? (the enzyme has a higher affinity for oxygen in the presence of the nanoparticles compared to the dissolved 2,2`-azino-bis(3-ethylbenzothiazoline-6-sulfonic acid) mediator, although with a slower turnover rate) [Gross 2017]
Substrates and products in Albifimbria verrucaria: ferrocyanide + O2 -> ferricyanide + H2O [Koval 2019]; phenol 2,6-dimethoxyphenol + O2 -> ? [Koval 2019]
Cofactors in Albifimbria verrucaria: ferrocyanide is an effective electron donor to type 1 Cu2+ [Iwaki 2010]
Metals and ions in Albifimbria verrucaria: copper (metalloenzyme, 1 atom of copper per enzyme molecule) [Tanaka 1982]; copper (Cu2+ can be removed by KCN, reconstitution of the apoprotein by treating with CuSO4 for 40 h at 4°C and pH 7-8, Cu2+ reconstituted enzyme regains full activity, Fe2+ reconstituts 59,1% activity, Co2+ reconstituts 31% activity and Cd2+ reconstituts 24.5% activity) [Gotoh 1989]; copper (3.7 copper atoms per enzyme molecule, recombinant enzyme) [Xu 1996]; copper (multicopper enzyme, contains type 1,2 and 3 copper, authentic and recombinant wild-type enzyme contain 4 copper atoms/protein) [Shimizu 1999]; copper (multicopper oxidase, the redox state of type I Cu is an equilibrium state of the oxidized and reduced forms highly depending on pH, possibly by a shift of the radical center between Cu and cys sulfur) [Zoppellaro 2004]; copper (multicopper oxidase contains 4 copper ions per protein molecule. Cu-binding sites are not affected by differences in carbohydrate content and the N-terminal extension of four amino acid residues) [Kataoka 2005a]; copper [Christenson 2006]; Cu2+ (contains a type I copper center) [Kataoka 2008]; Cu (contains T1 and T2/T3 redox copper centers) [Ivnitski 2008]; Cu2+ (multicopper oxidase containing four Cu centers, type 1 Cu, type II Cu, and a pair of type III Cu's in a protein molecule consisting of three domains with homologous structure to cupredoxin containing only type I Cu) [Sakurai 2007]; Cu2+ (contains copper centers) [Weigel 2007]; Cu2+ (multi-copper oxidase) [Kamitaka 2007]; Cu2+ (multicopper oxidase with copper-binding sites. The type I Cu is coordinated by four amino-acid residues His398, Cys457, His462 and Met 467, and the type II Cu is coordinated by two amino-acid residues, His94 and His401, binding structure, overview) [Mizutani 2010]; Cu2+ (dissociation of type I copper, caused by thermal inactivation, is accompanied by a conformational change and a decrease in secondary structure) [Ikeda 2009]; Cu2+ (multicopper oxidase, ferrocyanide is an effective electron donor to type 1 Cu2+) [Iwaki 2010]; Cu2+ [Dos Santos 2010, Khlupova 2015]; Cu2+ (bilirubin oxidase utilizes four Cu+/2+ ions to reduce O2 to water. It contains four histidine-rich copper-binding domains) [Mano 2012]; BODs display a high tolerance towards chloride anions and other chelators [Mano 2012]; Cu2+ (highly activating, the enzyme contains four copper ions per functional unit) [Han 2012]; copper (four copper atoms per enzyme molecule) [Tasca 2015]
Metals and ions in Albifimbria verrucaria: Cu (the enzyme contains type I copper and a trinuclear copper center comprised of a type II copper and a pair of type III coppers) [Kataoka 2020]; Cu (the active sites of the enzyme comprise four copper atoms) [Akter 2018]; Cu (the enzyme possesses a trinuclear Cu center, which is composed of one T2Cu and a pair of T3Cu atoms, T3aCu and T3bCu) [Tokiwa 2018]; Cu (the enzyme consists of 3 cupredoxin-like domains with 4 copper ions forming two active sites) [Koval 2019]
Activators (+) in Albifimbria verrucaria: 2,2'-azino-bis(3-ethylbenzothiazoline-6-sulfonic acid) (i.e. ABTS, can serve as an electron mediator to facilitate the oxidation of remazol brilliant blue R) [Liu 2009]; the enzyme needs to be fully reduced before it gets activated for catalysis [Tasca 2015]
Inhibitors (-) in Albifimbria verrucaria: NaCl (crude enzyme) [Murao 1982]; Fe2+ (1 mM, complete inhibition) [Tanaka 1982]; KCN (0.1 mM, complete inhibition) [Tanaka 1982]; Sodium azide (0.1 mM, 42% inhibition) [Tanaka 1982]; Thiourea (0.1 mM, 15% inhibition) [Tanaka 1982]; FAD [Murao 1981]; FMN [Murao 1981]; NAD+ [Murao 1981]; NADH [Murao 1981]; bilirubin (0.09 mM, complete inhibition of enzyme activity in 50 : 50 chloroform-n-heptane two-phase system) [Skrika-Alexopoulos 1993a]; guanidinium hydrochloride (reversible inactivation at 1 M, pH 7.0, kinetics, overview) [Ikeda 2009]; measurements of reversible and irreversible inactivation processes of the redox enzyme bilirubin oxidase by electrochemical methods based on bioelectrocatalysis, overview [Ikeda 2009]; Remazol Brilliant Blue R (substrate inhibition above 100 mg/l) [Liu 2009]; Cl- [Dos Santos 2010]; BODs display a high tolerance towards chloride anions and other chelators [Mano 2012]; DTT (62.3% inhibition at 1 mM) [Han 2012]; K+ [Han 2012]; L-cysteine (87% inhibition at 1 mM, no significant effect at 0.1 mM) [Han 2012]; Li+ [Han 2012]; the enzyme is not affected by urea and EDTA [Han 2012]; Na+ [Han 2012]; NaN3 (76% inhibition at 10 mM) [Han 2012]; chloride (might inhibit the enzyme) [Tasca 2015]; hydrogen peroxide [Tasca 2015]; not affected by ascorbic acid, urea, D-glucose, uric acid, or triglycerides [Rawal 2021]
KM in Albifimbria verrucaria: 0.19 mM for bilirubin [Tanaka 1982]; 0.04 mM for bilirubin [Sung 1986]; 0.18 mM for Biliverdin [Sung 1986]; 0.0602 mM for bilirubin (preparations of enzyme lyophilized from N-(2-hydroxyethyl)-piperazine-N'-(3-propane-sulfonic acid) buffer suspended in 50 : 50 v/v chloroform-n-heptane mixture) [Skrika-Alexopoulos 1993a]; 0.19 mM for bilirubin (assay in purely aqueous system) [Skrika-Alexopoulos 1993a]; 0.047 mM for syringaldazine (at pH 8.2, lower Km at pH 7.0 and pH 9.0) [Xu 1996]; 0.076 mM for 2,2'-azino-bis(3-ethylbenzthioline-6-sulfonic acid) (at pH 2.7, Km increases with pH) [Xu 1996]; 0.109 mM for bilirubin (enzyme immobilized on alginate-silicate beads) [Chen 1998]; 0.222 mM for bilirubin [Chen 1998]; 0.1 mM for bilirubin (pH 8.0, recombinant enzyme from Pichia pastoris) [Kataoka 2005a]; 0.12 mM for bilirubin (pH 8.0, authentic bilirubin oxidase) [Kataoka 2005a]; 0.14 mM for ditaurobilirubin (pH 5.5, recombinant enzyme from Pichia pastoris) [Kataoka 2005a]; 0.25 mM for 2,2'-azino-bis-(3-ethylbenzothiazoline-6-sulfonic acid) (pH 6.5, authentic bilirubin oxidase) [Kataoka 2005a]; 0.34 mM for 2,2'-azino-bis-(3-ethylbenzothiazoline-6-sulfonic acid) (pH 6.5, recombinant enzyme from Pichia pastoris) [Kataoka 2005a]; 0.37 mM for ditaurobilirubin (pH 5.5, authentic bilirubin oxidase) [Kataoka 2005a]; 9.6 mM for p-phenylenediamine (pH 6.5, recombinant enzyme from Pichia pastoris) [Kataoka 2005a]; 9.8 mM for p-phenylenediamine (pH 6.5, authentic bilirubin oxidase) [Kataoka 2005a]; 0.0192 mM for K4[Fe(CN)6] (wild type recombinant enzyme, at pH 7.0 and 25°C) [Kamitaka 2007]; 5.966 mM for K4[Fe(CN)6] (mutant enzyme M467Q, at pH 7.0 and 25°C) [Kamitaka 2007]; first-order kinetics, voltammogram for the bioelectrolytic reaction, overview [Ikeda 2009]; 0.12 mM for bilirubin (conjugated bilirubin, pH 5.5, temperature not specified in the publication) [Mano 2012]; 0.37 mM for bilirubin (unconjugated bilirubin, pH 8.0, temperature not specified in the publication) [Mano 2012]; 0.021 mM for bilirubin (pH 7.5, 25°C) [Han 2012]; 0.3 mM for 2,2'-azino-bis(3-ethylbenzothiazoline-6-sulfonic acid) (wild type enzyme, at pH 4.0 and 27°C) [Koval 2019]; 1.2 mM for ferrocyanide (mutant enzyme W396A, at pH 6.0 and 27°C) [Koval 2019]; 1.2 mM for ferrocyanide (wild type enzyme, at pH 6.0 and 27°C) [Koval 2019]; 1.5 mM for ferrocyanide (mutant enzyme W396F, at pH 6.0 and 27°C) [Koval 2019]; 3.1 mM for 2,2'-azino-bis(3-ethylbenzothiazoline-6-sulfonic acid) (mutant enzyme W396A, at pH 4.0 and 27°C) [Koval 2019]
KM in Albifimbria verrucaria: 6.8 mM for 2,2'-azino-bis(3-ethylbenzothiazoline-6-sulfonic acid) (mutant enzyme W396F, at pH 4.0 and 27°C) [Koval 2019]; 20.1 mM for phenol 2,6-dimethoxyphenol (wild type enzyme, at pH 6.8 and 27°C) [Koval 2019]
kcat in Albifimbria verrucaria: 20 s-1 for Biliverdin [Sung 1986]; 115 s-1 for bilirubin [Sung 1986]; 0.00133 s-1 for bilirubin (preparations of enzyme lyophilized from N-(2-hydroxyethyl)-piperazine-N'-(3-propane-sulfonic acid) buffer suspended in 50 : 50 v/v chloroform-n-heptane mixture) [Skrika-Alexopoulos 1993a]; 0.0133 s-1 for syringaldazine (at pH 5.3) [Xu 1996]; 2.08 s-1 for syringaldazine (at about pH 8.0) [Xu 1996]; 7.17 s-1 for 2,2'-azino-bis(3-ethylbenzthioline-6-sulfonic acid) (at pH 5.3, about 3fold higher value at pH 2.5) [Xu 1996]; 530 s-1 for bilirubin [Chen 1998]; 583 s-1 for bilirubin (enzyme immobilized on alginate-silicate beads) [Chen 1998]; 60 s-1 for p-phenylenediamine (pH 6.5, authentic bilirubin oxidase) [Kataoka 2005a]; 90 s-1 for p-phenylenediamine (pH 6.5, recombinant enzyme from Pichia pastoris) [Kataoka 2005a]; 94.3 s-1 for ditaurobilirubin (pH 5.5, authentic bilirubin oxidase) [Kataoka 2005a]; 115 s-1 for 2,2'-azino-bis-(3-ethylbenzothiazoline-6-sulfonic acid) (pH 6.5, authentic bilirubin oxidase) [Kataoka 2005a]; 117 s-1 for bilirubin (pH 8.0, authentic bilirubin oxidase) [Kataoka 2005a]; 164 s-1 for 2,2'-azino-bis-(3-ethylbenzothiazoline-6-sulfonic acid) (pH 6.5, recombinant enzyme from Pichia pastoris) [Kataoka 2005a]; 200 s-1 for bilirubin (pH 8.0, recombinant enzyme from Pichia pastoris) [Kataoka 2005a]; 233 s-1 for ditaurobilirubin (pH 5.5, recombinant enzyme from Pichia pastoris) [Kataoka 2005a]; 374 s-1 for K4[Fe(CN)6] (wild type recombinant enzyme, at pH 7.0 and 25°C) [Kamitaka 2007]; 1259 s-1 for K4[Fe(CN)6] (mutant enzyme M467Q, at pH 7.0 and 25°C) [Kamitaka 2007]; 94.3 s-1 for bilirubin (unconjugated bilirubin, pH 8.0, temperature not specified in the publication) [Mano 2012]; 117 s-1 for bilirubin (conjugated bilirubin, pH 5.5, temperature not specified in the publication) [Mano 2012]; 2.19 s-1 for bilirubin (pH 7.5, 25°C) [Han 2012]
kcat/KM in Albifimbria verrucaria: 2500 mM-1 s-1 for bilirubin (unconjugated bilirubin, pH 8.0, temperature not specified in the publication) [Mano 2012]; 9800 mM-1 s-1 for bilirubin (conjugated bilirubin, pH 5.5, temperature not specified in the publication) [Mano 2012]; 104.3 mM-1 s-1 for bilirubin (pH 7.5, 25°C) [Han 2012]
Specific activity in Albifimbria verrucaria: 3.3 units/ml, 1 unit is defined as the equivalent amount of enzyme that reduces DELTA A at 440 nm by 1.05/min, enzyme activity in crude extracts [Murao 1982]; 206 units/A280, 1 unit is defined as the equivalent amount of enzyme that reduces DELTA A at 440 nm by 1.05/min, enzyme activity in crude extracts [Murao 1981]; 0.0013 mmol O2/min/0.08 mg protein [Tanaka 1983]; 4.24 µmol/min/mg [Chen 1998]; 8.03 µmol/min/mg (enzyme immobilized on alginate-silicate beads) [Chen 1998]; 0.074 µmol/min/mg (M467G mutant enzyme) [Shimizu 1999]; 24 µmol/min/mg (recombinant wild-type enzyme expressed in Aspergillus oryzae) [Shimizu 1999]; 30 µmol/min/mg (authentic enzyme) [Shimizu 1999]; 57.2 µmol/min/mg [Kataoka 2005a]; no bilirubin oxidase activity of mutant C457S and mutant D105N [Kataoka 2005b]; 0.3 µmol/min/mg (ferrocyanide oxidase activity of mutant M467G) [Kataoka 2005b]; 1.2 µmol/min/mg (bilirubin oxidase activity of mutant D105A) [Kataoka 2005b]; 11 µmol/min/mg (bilirubin oxidase activity of mutant D105E) [Kataoka 2005b]; 24 µmol/min/mg (bilirubin oxidase activity of authentic enzyme) [Kataoka 2005b]; 24 µmol/min/mg (bilirubin oxidase activity of recombinant enzyme) [Kataoka 2005b]; 35 µmol/min/mg [Christenson 2006]; 0.00041 µmol/min/mg (mutant enzyme M467L, using bilirubin as a substrate) [Kataoka 2008]; 0.00047 µmol/min/mg (mutant enzyme N459A/M467F, using bilirubin as a substrate) [Kataoka 2008]; 0.00064 µmol/min/mg (mutant enzyme M467F, using bilirubin as a substrate) [Kataoka 2008]; 1.19 µmol/min/mg (mutant enzyme M467Q, using bilirubin as a substrate) [Kataoka 2008]; 46.1 µmol/min/mg (recombinant wild type enzyme, using bilirubin as a substrate) [Kataoka 2008]; relative activity 0.09, 0.2 g/l BOD stored in 0.5 g/l poly[ethyleneimine], 0.1 M MOPS-NaOH solution, pH 7.0, 30°C, 2 days [Katano 2008]; relative activity 0.09, 0.2 g/l BOD stored in 2 g/l poly[ethyleneimine], 0.1 M MOPS-NaOH solution, pH 7.0, 30°C, 2 days [Katano 2008]; relative activity 0.17, 0.2 g/l BOD stored in 0.1 M H2PO4--HPO42- buffer system, pH 7.0, 30°C, 2 days [Katano 2008]; relative activity 0.22, 0.2 g/l BOD stored in 0.5 g/l poly[(dimethylimino)(2-oxo-1,2-ethanediyl)imino-1,6-hexanediylimino(1-oxo-1,2-ethanediyl)(dimethylimino)-1,6-hexanediyl], 0.1 M MOPS-NaOH solution, pH 7.0, 30°C, 2 days [Katano 2008]; relative activity 0.22, 0.2 g/l BOD stored in 0.5 g/l poly[(dimethylimino)-1,6-hexanediyl], 0.1 M MOPS-NaOH solution, pH 7.0, 30°C, 2 days [Katano 2008]

References:
[Murao 1982] Murao, S.; Tanaka, N. Isolation and identification of a microorganism producing bilirubin oxidase (1982), Agric. Biol. Chem., 46, 2031-2034.
[Tanaka 1982] Tanaka, N.; Murao, S. Purification and some properties of bilirubin oxidase of Myrotheticum verrucaria MT-1 (1982), Agric. Biol. Chem., 46, 2499-2503.
[Gotoh 1989] Gotoh, Y.; Kondo, Y.; Kaji, H.; Takeda, A.; Samejima, T. Characterization of copper atoms in bilirubin oxidase by spectroscopic analyses (1989), J. Biochem., 106, 621-626.
[Sung 1986] Sung, C.; Lavin, A.; Klibanov, A.M.; Langer, R. An immobilized enzyme reactor for the detoxification of bilirubin (1986), Biotechnol. Bioeng., 28, 1531-1539.
[Murao 1981] Murao, S.; Tanaka, N. A new enzyme "bilirubin oxidase" produced by Myrotheticum verrucaria MT-1 (1981), Agric. Biol. Chem., 45, 2383-2384.
[Tanaka 1983] Tanaka, N.; Murao, S. Difference between various copper-containing enzymes (Polyporus laccase, mushroom tyrosinase and cucumber ascorbate oxidase) and bilirubin oxidase (1983), Agric. Biol. Chem., 47, 1627-1628.
[Skrika-Alexopoulos 1993a] Skrika-Alexopoulos, E.; Freedman, R.B. Factors affecting enzyme characteristics of bilirubin oxidase suspensions in organic solvents (1993), Biotechnol. Bioeng., 41, 887-893.
[Skrika-Alexopoulos 1993b] Skrika-Alexopoulos, E.; Muir, J.; Freedman, R.B. Stability of bilirubin oxidase in organic solvent media: A comparative study on two low-water systems (1993), Biotechnol. Bioeng., 41, 894-899.
[Koikeda 1993] Koikeda, S.; Ando, K.; Kaji, H.; Inoue, T.; Murao, S.; Takeuchi, K.; Samejima, T. Molecular cloning of the gene for bilirubin oxidase from Myrothecium verrucaria and its expression in yeast (1993), J. Biol. Chem., 268, 18801-18809.
[Male 1994] Male, K.B.; Luong, J.H.T. Characterization and kinetic studies of a novel dye prepared from the oxidation of a water-soluble 1,1'-dimethylferrocene-2-hydroxypropyl-.beta-cyclodextrin complex using immobilized bilirubin oxidase (1994), Enzyme Microb. Technol., 16, 425-431.
[Samejima 1994] Samejima, T.; Wu, C.S.; Shiboya, K.; Kaji, H.; Koikeda, S.; Ando, K.; Yang, J.T. Conformation of bilirubin oxidase in native and denatured states (1994), J. Protein Chem., 13, 307-313.
[Xu 1996] Xu, F.; Shin, W.; Brown, S.H.; Wahleithner, J.A.; Sundaram, U.M.; Solomon, E.I. A study of a series of recombinant fungal laccases and bilirubin oxidase that exhibit significant differences in redox potential, substrate specificity, and stability (1996), Biochim. Biophys. Acta, 1292, 303-311.
[Nakai 1998] Nakai, Y.; Yoshioka, S.; Aso, Y.; Kojima, S. Solid-state rehydration-induced recovery of bilirubin oxidase activity in lyophilized formulations reduced during freeze-drying (1998), Chem. Pharm. Bull., 46, 1031-1033.
[Chen 1998] Chen, J.P.; Wang, H.Y. Improved properties of bilirubin oxidase by entrapment in alginate-silicate sol-gel matrix (1998), Biotechnol. Tech., 12, 851-853.
[Zhou 1999] Zhou, X.M.; Liu, J.W.; Zou, X.; Chen, J.J. Monitoring catalytic reaction of bilirubin oxidase and determination of bilirubin and bilirubin oxidase activity by capillary electrophoresis (1999), Electrophoresis, 20, 1916-1920.
[Shimizu 1999] Shimizu, A.; Kwon, J.H.; Sasaki, T.; Satoh, T.; Sakurai, N.; Sakurai, T.; Yamaguchi, S.; Samejima, T. Myrothecium verrucaria Bilirubin Oxidase and Its Mutants for Potential Copper Ligands (1999), Biochemistry, 38, 3034-3042.
[Yoshioka 2000] Yoshioka, S.; Aso, Y.; Kojima, S.; Tanimoto, T. Effect of polymer excipients on the enzyme activity of lyophilized bilirubin oxidase and beta-galactosidase formulations (2000), Chem. Pharm. Bull., 48, 283-285.
[Itoh 2000] Itoh, S.; Kusaka, T.; Imai, T.; Isobe, K.; Onishi, S. Effects of bilirubin and its photoisomers on direct bilirubin measurement using bilirubin oxidase (2000), Ann. Clin. Biochem., 37, 452-456.
[Kim 2004] Kim, H.H.; Zhang, Y.; Heller, A. Bilirubin oxidase label for an enzyme-linked affinity assay with O2 as substrate in a neutral pH NACL solution (2004), Anal. Chem., 76, 2411-2414.
[Sakurai 2003] Sakurai, T.; Zhan, L.; Fujita, T.; Kataoka, K.; Shimizu, A.; Samejima, T.; Yamaguchi, S. Authentic and recombinant bilirubin oxidases are in different resting forms (2003), Biosci. Biotechnol. Biochem., 67, 1157-1159.
[Zoppellaro 2004] Zoppellaro, G.; Sakurai, N.; Kataoka, K.; Sakurai, T. The reversible change in the redox state of type I Cu in Myrothecium verrucaria bilirubin oxidase depending on pH (2004), Biosci. Biotechnol. Biochem., 68, 1998-2000.
[Shimizu 2003] Shimizu, A.; Samejima, T.; Hirota, S.; Yamaguchi, S.; Sakurai, N.; Sakurai, T. Type III Cu mutants of Myrothecium verrucaria bilirubin oxidase (2003), J. Biochem., 133, 767-772.
[Kataoka 2005a] Kataoka, K.; Tanaka, K.; Sakai, Y.; Sakurai, T. High-level expression of Myrothecium verrucaria bilirubin oxidase in Pichia pastoris, and its facile purification and characterization (2005), Protein Expr. Purif., 41, 77-83.
[Kataoka 2005b] Kataoka, K.; Kitagawa, R.; Inoue, M.; Naruse, D.; Sakurai, T.; Huang, H.W. Point mutations at the type I Cu ligands, Cys457 and Met467, and at the putative proton donor, Asp105, in Myrothecium verrucaria bilirubin oxidase and reactions with dioxygen (2005), Biochemistry, 44, 7004-7012.
[Christenson 2006] Christenson, A.; Shleev, S.; Mano, N.; Heller, A.; Gorton, L. Redox potentials of the blue copper sites of bilirubin oxidases (2006), Biochim. Biophys. Acta, 1757, 1634-1641.
[Otsuka 2007] Otsuka, K.; Sugihara, T.; Tsujino, Y.; Osakai, T.; Tamiya, E. Electrochemical consideration on the optimum pH of bilirubin oxidase (2007), Anal. Biochem., 370, 98-106.
[Ikeda 2008] Ikeda, T.; Tatsumi, H.; Katano, H.; Wanibuchi, M.; Hibi, T.; Kajino, T. A bioelectrocatalysis method for the kinetic measurement of thermal inactivation of a redox enzyme, bilirubin oxidase (2008), Anal. Sci., 24, 237-241.
[Dronov 2008] Dronov, R.; Kurth, D.G.; Moehwald, H.; Scheller, F.W.; Lisdat, F. Communication in a protein stack: electron transfer between cytochrome c and bilirubin oxidase within a polyelectrolyte multilayer (2008), Angew. Chem., 47, 3000-3003.
[Kataoka 2008] Kataoka, K.; Tsukamoto, K.; Kitagawa, R.; Ito, T.; Sakurai, T. Compensatory binding of an asparagine residue to the coordination-unsaturated type I Cu center in bilirubin oxidase mutants (2008), Biochem. Biophys. Res. Commun., 371, 416-419.
[Ivnitski 2008] Ivnitski, D.; Artyushkova, K.; Atanassov, P. Surface characterization and direct electrochemistry of redox copper centers of bilirubin oxidase from fungi Myrothecium verrucaria (2008), Bioelectrochemistry, 74, 101-110.
[Sakurai 2007] Sakurai, T.; Kataoka, K. Basic and applied features of multicopper oxidases, CueO, bilirubin oxidase, and laccase (2007), Chem. Rec., 7, 220-229.
[Dronov 2007] Dronov, R.; Kurth, D.G.; Scheller, F.W.; Lisdat, F. Direct and cytochrome c mediated electrochemistry of bilirubin oxidase on gold (2007), Electroanalysis, 19, 1642-1646.
[Weigel 2007] Weigel, M.C.; Tritscher, E.; Lisdat, F. Direct electrochemical conversion of bilirubin oxidase at carbon nanotube-modified glassy carbon electrodes (2007), Electrochem. Commun., 9, 689-693.
[Kamitaka 2007] Kamitaka, Y.; Tsujimura, S.; Kataoka, K.; Sakurai, T.; Ikeda, T.; Kano, K. Effects of axial ligand mutation of the type I copper site in bilirubin oxidase on direct electron transfer-type bioelectrocatalytic reduction of dioxygen (2007), J. Electroanal. Chem., 601, 119-124.
[Lim 2007] Lim, J.; Cirigliano, N.; Wang, J.; Dunn, B. Direct electron transfer in nanostructured sol-gel electrodes containing bilirubin oxidase (2007), Phys. Chem. Chem. Phys., 9, 1809-1814.
[Katano 2008] Katano, H.; Tatsumi, H.; Hibi, T.; Ikeda, T.; Tsukatani, T. Application of polyammonium cations to enzyme-immobilized electrode: application as enzyme stabilizer for bilirubin oxidase (2008), Anal. Sci., 24, 1421-1424.
[Katano 2009] Katano, H.; Uematsu, K.; Hibi, T.; Ikeda, T.; Tsukatani, T. Application of poly[oxyethylene(dimethylimino)propyl-(dimethylimino)ethylene] as enzyme stabilizer for bilirubin oxidase immobilized electrode (2009), Anal. Sci., 25, 1077-1081.
[Mizutani 2010] Mizutani, K.; Toyoda, M.; Sagara, K.; Takahashi, N.; Sato, A.; Kamitaka, Y.; Tsujimura, S.; Nakanishi, Y.; Sugiura, T.; Yamaguchi, S.; Kano, K.; Mikami, B. X-ray analysis of bilirubin oxidase from Myrothecium verrucaria at 2.3 A resolution using a twinned crystal (2010), Acta Crystallogr. Sect. F, 66, 765-770.
[Ikeda 2009] Ikeda, T.; Uematsu, K.; Ma, H.; Katano, H.; Hibi, T. Measurements of reversible and irreversible inactivation processes of a redox enzyme, bilirubin oxidase, by electrochemical methods based on bioelectrocatalysis (2009), Anal. Sci., 25, 1283-1288.
[Iwaki 2010] Iwaki, M.; Kataoka, K.; Kajino, T.; Sugiyama, R.; Morishita, H.; Sakurai, T. ATR-FTIR study of the protonation states of the Glu residue in the multicopper oxidases, CueO and bilirubin oxidase (2010), FEBS Lett., 584, 4027-4031.
[Liu 2009] Liu, Y.; Huang, J.; Zhang, X. Decolorization and biodegradation of remazol brilliant blue R by bilirubin oxidase (2009), J. Biosci. Bioeng., 108, 496-500.
[Dos Santos 2010] Dos Santos, L.; Climent, V.; Blanford, C.F.; Armstrong, F.A. Mechanistic studies of the blue Cu enzyme, bilirubin oxidase, as a highly efficient electrocatalyst for the oxygen reduction reaction (2010), Phys. Chem. Chem. Phys., 12, 13962-13974.
[Mano 2012] Mano, N. Features and applications of bilirubin oxidases (2012), Appl. Microbiol. Biotechnol., 96, 301-307.
[Han 2012] Han, X.; Zhao, M.; Lu, L.; Liu, Y. Purification, characterization and decolorization of bilirubin oxidase from Myrothecium verrucaria 3.2190 (2012), Fungal Biol., 116, 863-871.
[Khlupova 2015] Khlupova, M.E.; Vasileva, I.S.; Shumakovich, G.P.; Morozova, O.V.; Chertkov, V.A.; Shestakova, A.K.; Kisin, A.V.; Yaropolov, A.I. Enzymatic polymerization of dihydroquercetin using bilirubin oxidase (2015), Biochemistry (Moscow), 80, 233-241 .
[Santoro 2016] Santoro, C.; Babanova, S.; Erable, B.; Schuler, A.; Atanassov, P. Bilirubin oxidase based enzymatic air-breathing cathode operation under pristine and contaminated conditions (2016), Bioelectrochemistry, 108, 1-7 .
[Filip 2014] Filip, J.; Tkac, J. The pH dependence of the cathodic peak potential of the active sites in bilirubin oxidase (2014), Bioelectrochemistry, 96, 14-20 .
[Filip 2017] Filip, J.; Andicsova-Eckstein, A.; Vikartovska, A.; Tkac, J. Immobilization of bilirubin oxidase on graphene oxide flakes with different negative charge density for oxygen reduction. The effect of GO charge density on enzyme coverage, electron transfer rate and current density (2017), Biosens. Bioelectron., 89, 384-389 .
[Navaee 2015] Navaee, A.; Salimi, A.; Jafari, F. Electrochemical pretreatment of amino-carbon nanotubes on graphene support as a novel platform for bilirubin oxidase with improved bioelectrocatalytic activity towards oxygen reduction (2015), Chemistry, 21, 4949-4953 .
[Tasca 2015] Tasca, F.; Farias, D.; Castro, C.; Acuna-Rougier, C.; Antiochia, R. Bilirubin oxidase from Myrothecium verrucaria physically absorbed on graphite electrodes. Insights into the alternative resting form and the sources of activity loss (2015), PLoS ONE, 10, e0132181 .
[Yamamoto 2013] Yamamoto, K.; Matsumoto, T.; Shimada, S.; Tanaka, T.; Kondo, A. Starchy biomass-powered enzymatic biofuel cell based on amylases and glucose oxidase multi-immobilized bioanode (2013), New Biotechnol., 30, 531-535 .
[Kataoka 2020] Kataoka, K.; Ito, T.; Okuda, Y.; Sakai, Y.; Yamashita, S.; Sakurai, T. Roles of the indole ring of Trp396 covalently bound with the imidazole ring of His398 coordinated to type I copper in bilirubin oxidase (2020), Biochem. Biophys. Res. Commun., 521, 620-624 .
[Tsujimura 2019] Tsujimura, S. From fundamentals to applications of bioelectrocatalysis bioelectrocatalytic reactions of FAD-dependent glucose dehydrogenase and bilirubin oxidase (2019), Biosci. Biotechnol. Biochem., 83, 39-48 .
[Tang 2020] Tang, J.; Yan, X.; Huang, W.; Engelbrekt, C.; Duus, J.O.; Ulstrup, J.; Xiao, X.; Zhang, J. Bilirubin oxidase oriented on novel type three-dimensional biocathodes with reduced graphene aggregation for biocathode (2020), Biosens. Bioelectron., 167, 112500 .
[Takimoto 2018] Takimoto, D.; Tsujimura, S. Oxygen reduction reaction activity and stability of electrochemically deposited bilirubin oxidase (2018), Chem. Lett., 47, 1269-1271 .
[Akter 2018] Akter, M.; Tokiwa, T.; Shoji, M.; Nishikawa, K.; Shigeta, Y.; Sakurai, T.; Higuchi, Y.; Kataoka, K.; Shibata, N. Redox potential-dependent formation of an unusual His-Trp bond in bilirubin oxidase (2018), Chemistry, 24, 18052-18058 .
[Rawal 2021] Rawal, R.; Kharangarh, P.R.; Dawra, S.; Bhardwaj, P. Synthesis, characterization and immobilization of bilirubin oxidase nanoparticles (BOxNPs) with enhanced activity Application for serum bilirubin determination in jaundice patients (2021), Enzyme Microb. Technol., 143, 109716 .
[Gross 2017] Gross, A.J.; Chen, X.; Giroud, F.; Travelet, C.; Borsali, R.; Cosnier, S. Redox-active glyconanoparticles as electron shuttles for mediated electron transfer with bilirubin oxidase in solution (2017), J. Am. Chem. Soc., 139, 16076-16079 .
[BRENDA reference 765172] BRENDA reference 765172 
[Tokiwa 2018] Tokiwa, T.; Shoji, M.; Sladek, V.; Shibata, N.; Higuchi, Y.; Kataoka, K.; Sakurai, T.; Shigeta, Y.; Misaizu, F. Structural changes of the trinuclear copper center in bilirubin oxidase upon reduction (2018), Molecules, 24, 76 .
[Hasan 2018] Hasan, M.Q.; Kuis, R.; Narayanan, J.S.; Slaughter, G. Fabrication of highly effective hybrid biofuel cell based on integral colloidal platinum and bilirubin oxidase on gold support (2018), Sci. Rep., 8, 16351 .
[Koval 2019] Koval, T.; Svecova, L.; Ostergaard, L.H.; Skalova, T.; Duskova, J.; Hasek, J.; Kolenko, P.; Fejfarova, K.; Stransky, J.; Trundova, M.; Dohnalek, J. Trp-His covalent adduct in bilirubin oxidase is crucial for effective bilirubin binding but has a minor role in electron transfer (2019), Sci. Rep., 9, 13700 .